Trehalose degradation in Thermoplasma volcanium (strain ATCC 51530 / DSM 4299 / JCM 9571 / NBRC 15438 / GSS1)

Class: Glycan degradation

Sub-pathway: D-glucose from alpha,alpha-trehalose
Step 1 of 1: Trehalase, gene TV1338, UniProt Q978S7, EC 3.2.1.28
  alpha,alpha-trehalose + H2O = alpha-D-glucose + beta-D-glucose [RHEA:32675] PMID:25979886
  Regulation: Inhibited by validamycin A.
  Function: Catalyzes the hydrolysis of alpha,alpha-trehalose into two molecules of D-glucose.
  Evidence for the pathway: curator inference
